Organism: Homo sapiens

Regulation collected from pathway and interaction resources:
- CERT1 (Ceramide transfer protein) acts on [this gene product] [HPRD, PhosphoSite, iPTMnet; PMID 10212244, 7768924]
- CAMK2B (Calcium/calmodulin-dependent protein kinase type II subunit beta) acts on [this gene product] [HPRD, PhosphoPoint, PhosphoSite; PMID 7758473]
- VWF (von Willebrand factor) acts on [this gene product] [Cellinker; PMID 19286885]
- Signalling regulators without a cited paper, each acts on [this gene product]: PRKACA [iPTMnet]
- AR (Androgen receptor) regulates transcription of [this gene product] [HTRIdb; PMID 20610535]
- ZEB1 (Zinc finger E-box-binding homeobox 1) represses transcription of [this gene product] [JASPAR, TRRUST, DoRothEA confidence C; PMID 22199242]
- Phosphorylation at Ser1435 by PRKACA [PhosphoSite]; CERT1 [PhosphoSite]
- Phosphorylation at Ser1452 by PRKACA [PhosphoSite]
- Phosphorylation at Thr1612 by CAMK2B [KEA; PMID 7758473]
- Binding partners, no direction known: FBLN2 [HPRD, SPIKE; PMID 7500359, 16713569]; MATN2 [HPRD, SPIKE; PMID 12180907, 16713569]

Intercellular roles and location: cell surface ligand, ecm, extracellular, intracellular, secreted

Target: COL4A3
Identifier: Q01955
Protein name: Collagen alpha-3(IV) chain